GP VI: Fc Epsilon R1 gamma: Collagen IV: SRC (GP VI: Fc Epsilon R1 gamma: Collagen IV: SRC [plasma membrane])
Signalling relations curated in SPIKE. Organism: Homo sapiens.
Generated from Reactome GP_VI__Fc_Epsilon_R1_gamma__Collagen_IV__SRC__plasma_membrane_1

- Complex with members: SRC, GP VI:Fc Epsilon R1 gamma:Collagen IV complex
- Downstream: GP VI: Fc Epsilon R1 gamma: Collagen IV: SRC activates (+) GP VI:Fc Epsilon R1 gamma:Collagen IV complex by phosphorylation. At the beginning of this reaction, 1 molecule of 'GP VI:Fc Epsilon R1 gamma:Collagen IV complex', and 1 molecule of 'ATP' are present. At the end of this reaction, 1 molecule of 'ADP', and 1 molecule of 'GP VI:phosphorylated Fc Epsilon R1 gamma:Collagen IV complex' are present.

This reaction is mediated by the 'protein-tyrosine kinase activity' of 'GP VI: Fc Epsilon R1 gamma: Collagen IV: SRC'.
Generated from reactome catalysis protein_tyrosine_kinase_activity_of_GP_VI__Fc_Epsilon_R1_gamma__Collagen_IV__SRC__plasma_membrane_ and reaction Src-mediated phoshorylation of FcR1 gamma [Asselin, J 1997, PMID 9028946]